MNXR203593: reaction in the MetaNetX namespace

Reaction: diphosphate + [sulfur-carrier protein]-C-terminal-Gly-aminoethanethioate + AMP = hydrogen sulfide + [sulfur-carrier protein]-C-terminal Gly-Gly + ATP
Not balanced or not checked.
Compounds:
- diphosphate (MNXM11; chebi:33019), HO7P2, charge -3, SMILES [H]OP(=O)([O-])OP(=O)([O-])[O-]
- [sulfur-carrier protein]-C-terminal-Gly-aminoethanethioate (MNXM1563508; rheaG:19906)
- AMP (MNXM728294; chebi:456215), C10H12N5O7P, charge -2, SMILES NC1=NC=NC2=C1N=CN2[C@@H]1O[C@H](COP(=O)([O-])[O-])[C@@H](O)[C@H]1O
- hydrogen sulfide (MNXM1366460; chebi:29919), HS, charge -1, SMILES [H][S-]
- [sulfur-carrier protein]-C-terminal Gly-Gly (MNXM1563507; rheaG:19904)
- ATP (MNXM3; chebi:30616), C10H12N5O13P3, charge -4, SMILES NC1=NC=NC2=C1N=CN2[C@@H]1O[C@H](COP(=O)([O-])OP(=O)([O-])OP(=O)([O-])[O-])[C@@H](O)[C@H]1O

The same reaction in each source database:
- Rhea 82539: [sulfur-carrier protein]-C-terminal Gly-Gly + hydrogen sulfide + ATP = [sulfur-carrier protein]-C-terminal-Gly-aminoethanethioate + AMP + diphosphate
